Organism: Prosthecochloris aestuarii (strain DSM 271 / SK 413)

Member: 7-cyano-7-deazaguanine synthase, gene queC (Paes_0681), UniProt B4S6H3, EC 6.3.4.20
  7-carboxy-7-carbaguanine + NH4(+) + 2 ATP => 7-cyano-7-carbaguanine + 2 AMP + 2 diphosphate + 2 H(+) [RHEA:27982]
  7-carboxy-7-carbaguanine + ATP + H(+) => 7-carboxyadenylyl-7-carbaguanine + diphosphate [RHEA:85175]
  7-carboxyadenylyl-7-carbaguanine + NH4(+) => 7-amido-7-carbaguanine + AMP + 2 H(+) [RHEA:85179]
  7-amido-7-carbaguanine + ATP => 7-iminomethyladenylyl-7-carbaguanine + diphosphate [RHEA:85183]
  7-iminomethyladenylyl-7-carbaguanine => 7-cyano-7-carbaguanine + AMP + H(+) [RHEA:85187]
  Cofactors: Zn(2+)
  Evidence for the pathway: by sequence model

Pathway: 7-cyano-7-deazaguanine biosynthesis (purine metabolism) in Prosthecochloris aestuarii (strain DSM 271 / SK 413).
